DLL3: pathway-derived functional interactions
Reactome functional interaction network. Organism: Homo sapiens.

- DLL3 inhibits (-) [inhibition, same complex, shared input] NOTCH1.
- DLL3 inhibits (-) [inhibition, same complex] JAG1.
- DLL3 inhibits (-) [inhibition] DLL1.
- DLL3 is acted on by [expression control] REST.
- DLL3 is functionally linked, without direction, to [same complex, shared input] NOTCH3.